A glycan

Properties
  Mass: 1873.7 (Cer)
  Composition: (Gal)5 (Glc)1 (GlcNAc)3 (Neu5Ac)1 (Cer)1

This glycan is I-active ganglioside.
KEGG glycan G00877
Also called: (Gal)5 (Glc)1 (GlcNAc)3 (Neu5Ac)1 (Cer)1
